A lipid-related gene of Drosophila melanogaster (LIPID MAPS Proteome Database).

Catalytic Activity: A very-long-chain acyl-CoA + malonyl-CoA = CoA + a very-long-chain 3-oxoacyl-CoA + CO(2). {ECO:0000256 RuleBase:RU361115}.
Similarity: Belongs to the ELO family. {ECO:0000256 RuleBase:RU361115}.
Reactome pathways: Fatty acid, triacylglycerol, and ketone body metabolism; Fatty Acyl-CoA Biosynthesis; Metabolism; Metabolism of lipids and lipoproteins; Synthesis of very long-chain fatty acyl-CoAs; Triglyceride Biosynthesis
GO function: fatty acid elongase activity (ISS)
GO process: fatty acid elongation (ISS)
GO component: integral component of membrane (IEA)
Domains: ELO family

The entry described above is CG31522, CG31522 gene product from transcript CG31522-RF (Drosophila melanogaster).